Ortholog: lysophosphatidic acid receptor 2
KEGG ortholog K04291
Symbol: LPAR2, EDG4

[Pathways]
- Rap1 signaling pathway (map04015)
- Phospholipase D signaling pathway (map04072)
- Neuroactive ligand-receptor interaction (map04080)
- PI3K-Akt signaling pathway (map04151)
- Regulation of actin cytoskeleton (map04810)
- Pathogenic Escherichia coli infection (map05130)
- Pathways in cancer (map05200)

[Functional classification]
- KEGG Orthology (KO) > Brite Hierarchies > Protein families: signaling and cellular processes > G protein-coupled receptors
- G protein-coupled receptors > Rhodopsin family > Lipid > Lysophosphatidic acid

[Genes in model organisms]
- Homo sapiens (human): LPAR2
- Mus musculus (house mouse): Lpar2
- Rattus norvegicus (rat): Lpar2
- Danio rerio (zebrafish): lpar2a, lpar2b

[Cross-references]
- GO: 0070915
- TC: 9.A.14.2.5

[References]
- An S et al. Characterization of a novel subtype of human G protein-coupled receptor for lysophosphatidic acid. J Biol Chem 273:7906-10 (1998) PMID:9525886
